Pathway: L-isoleucine biosynthesis
Organism: Nitrosomonas eutropha (strain DSM 101675 / C91 / Nm57)

Class: Amino-acid biosynthesis

Sub-pathway: L-isoleucine from 2-oxobutanoate
Step 2 of 4: Ketol-acid reductoisomerase (NADP(+)), gene ilvC (Neut_1260), UniProt Q0AGM0, EC 1.1.1.86
  (2R)-2,3-dihydroxy-3-methylbutanoate + NADP(+) = (2S)-2-acetolactate + NADPH + H(+) [RHEA:22068]
  (2R,3R)-2,3-dihydroxy-3-methylpentanoate + NADP(+) = (S)-2-ethyl-2-hydroxy-3-oxobutanoate + NADPH + H(+) [RHEA:13493]
  Cofactors: Mg(2+)
  Function: Involved in the biosynthesis of branched-chain amino acids (BCAA). Catalyzes an alkyl-migration followed by a ketol-acid reduction of (S)-2-acetolactate (S2AL) to yield (R)-2,3-dihydroxy-isovalerate. In the isomerase reaction, S2AL is rearranged via a Mg-dependent methyl migration to produce 3-hydroxy-3-methyl-2-ketobutyrate (HMKB). In the reductase reaction, this 2-ketoacid undergoes a metal-dependent reduction by NADPH to yield (R)-2,3-dihydroxy-isovalerate.
  Evidence for the pathway: by sequence model
Step 3 of 4: Dihydroxy-acid dehydratase, gene ilvD (Neut_2238), UniProt Q0ADX6, EC 4.2.1.9
  (2R)-2,3-dihydroxy-3-methylbutanoate => 3-methyl-2-oxobutanoate + H2O [RHEA:24809]
  (2R,3R)-2,3-dihydroxy-3-methylpentanoate => (S)-3-methyl-2-oxopentanoate + H2O [RHEA:27694]
  Cofactors: [2Fe-2S] cluster, Mg(2+)
  Evidence for the pathway: by sequence model
